Pathway figure: Summary of NAE metabolism via hydrolysis, oxidation, and glucosylation-malonylation
Paper: Malonylation of Glucosylated N-Lauroylethanolamine. Bibi Rafeiza Khan, et al. J Biol Chem. 2016 Dec 30;291(53):27112-27121. PMC5207141, F7
Candidate Homo sapiens genes, from OCR of the figure and alias matching: COX15, COX7B, COX7B2, COX11, COX4I2, COX8A, COX8C, COX6B1, COX4I1, COX5A, COX7A1, COX6A2, COX7A2, COX17, COX10, COX6B2, FAAH, COX6A1, COX5B

Caption: Summary of NAE metabolism via hydrolysis, oxidation, and glucosylation-malonylation. Saturated (NAE 12:0) and polyunsaturated (NAE 18:2 and NAE 18:3) NAEs are hydrolyzed by FAAH to generate ethanolamine and free fatty acids. There is also evidence that NAE 18:2 and NAE 18:3 undergo oxidation by LOX to generate hydroperoxides. The pathway reported here shows that NAE 12:0 is glucosylated by an unknown glucosyltransferase, and the glucose-NAE 12:0 conjugate is malonylated by PMAT1.
